4-Methylthiobutylthiohydroximate (cpd17433) in ModelSEED biochemistry

formula C5H10NOS2, charge -1; SMILES CSCCCC([S-])=NO; InChIKey LQVOUPXXRIMQIM-UHFFFAOYSA-M

Synonyms: (Z)-N-hydroxy-4-(methylsulfanyl)butimidothioate; (E)-N-hydroxy-4-(methylsulfanyl)butimidothioate; (E)-omega-(methylsulfanyl)butyl-thiohydroximate; (Z)-omega-(methylsulfanyl)butyl-thiohydroximate; 4-methylthiobutylhydroxamic-acid; 4-methylthiobutylhydroximate

KEGG C17243; MetaCyc 3-METHYLTHIOPROPYLHYDROXAMIC-ACID

Formed in:
- H2O + S-(4-Methylthiobutylthiohydroximoyl)-L-cysteine => NH3 + Pyruvate + H+ + 4-Methylthiobutylthiohydroximate (rxn14339, EC 4.4.1.-)
- H2O + 4-methylthiobutylhydroximoyl-cysteinylglycine <=> H+ + L-Serylglycine + 4-Methylthiobutylthiohydroximate (rxn21827)
- H2O + S-(4-methylthiobutylhydroximoyl)-L-cysteine => NH3 + Pyruvate + H+ + 4-Methylthiobutylthiohydroximate (rxn24582, EC 4.4.1.-)
Consumed in:
- UDP-glucose + 4-Methylthiobutylthiohydroximate => UDP + 3-Methylthiopropyl-desulfoglucosinolate (rxn14074, EC 2.4.1.195)
- 4-Methylthiobutylthiohydroximate + UDP-GLUCOSE => UDP + 3-Methylthiopropyl-desulfoglucosinolate (rxn23783, EC 2.4.1.195)